MNXR162361: PROTEIN BS

Reaction: 1000 Torasemide-M3 (MNXM1094049) = 600 L-alanine (MNXM1105732) + 564 L-leucine (MNXM1106761) + 143 L-histidine (MNXM1107769) + 288.1 L-asparagine (MNXM1107821) + 313 L-proline (MNXM114) + 570 L-lysine (MNXM1364268) + 359 L-aspartate (MNXM1364497) + 386 L-threonine (MNXM142) + 416 L-valine (MNXM199) + 538 glycine (MNXM29) + 322 L-glutamine (MNXM37) + 324 L-isoleucine (MNXM728337) + 430 L-serine (MNXM737787) + 145 L-cysteine (MNXM738068) + 138 L-methionine (MNXM738804) + 377 L-arginine (MNXM739527) + 386 L-glutamate (MNXM741173) + 44 L-tryptophan (MNXM741553) + 219 L-phenylalanine (MNXM741664) + 182 L-tyrosine (MNXM76)
Not balanced or not checked.

The same reaction in each source database:
- BiGG PROTEIN_BS (PROTEIN BS): Torasemide-M3 = 0.6 L-Alanine + 0.377 L-Arginine + 0.2881 L-Asparagine + 0.359 L-Aspartate + 0.145 L-Cysteine + 0.322 L-Glutamine + 0.386 L-Glutamate + 0.538 Glycine + 0.143 L-Histidine + 0.324 L-Isoleucine + 0.564 L-Leucine + 0.57 L-Lysine + 0.138 L-Methionine + 0.219 L-Phenylalanine + 0.313 L-Proline + 0.43 L-Serine + 0.386 L-Threonine + 0.044 L-Tryptophan + 0.182 L-Tyrosine + 0.416 L-Valine
